# SOD3
Type: protein
Organism: Homo sapiens
Identifier: P08294
Protein name: Extracellular superoxide dismutase [Cu-Zn]

Curated causal relations that act on it:
1. ATP7A (Copper-transporting ATPase 1) up-regulates the activity of SOD3.
  Evidence (PMID 29301787; Mus musculus): Copper transporter ATP7A (copper-transporting/ATPase) is required for full activation of SOD3 (extracellular superoxide dismutase), which is secreted from vascular smooth muscle cells (VSMCs) and anchors to endothelial cell surface to preserve endothelial function by scavenging extracellular superoxide.
2. copper(1+) (small molecule) up-regulates the activity of SOD3 by chemical activation.
  Evidence (PMID 1542024): Copper as a cofactor and regulator of copper,zinc superoxide dismutase
3. superoxide (small molecule) up-regulates the activity of SOD3 as its precursor.
  Evidence (PMID 29301787; Homo sapiens): Oxidative stress contributes to diabetes mellitus (DM)–induced endothelial dysfunction, which is one of the most common causes of cardiovascular morbidity and mortality.1,2 The major cellular defense against superoxide (O2•−) is SODs (superoxide dismutases), which consists of the SOD1 (cytoplasmic copper zinc SOD [Cu/ZnSOD]), the SOD2 (mitochondrial MnSOD), and the SOD3 (extracellular Cu/ZnSOD).